MNXR153322: reaction in the MetaNetX namespace

Reaction: diphosphate + Digeranylgeranylglyceryl phosphate = (2E,6E,10E)-geranylgeranyl diphosphate + sn-3-O-(geranylgeranyl)glycerol 1-phosphate
Not balanced or not checked.
Compounds:
- diphosphate (MNXM11; chebi:33019), HO7P2, charge -3, SMILES [H]OP(=O)([O-])OP(=O)([O-])[O-]
- Digeranylgeranylglyceryl phosphate (MNXM91176; biggM:dgggp)
- (2E,6E,10E)-geranylgeranyl diphosphate (MNXM728266; chebi:58756), C20H33O7P2, charge -3, SMILES CC(C)=CCC/C(C)=C/CC/C(C)=C/CC/C(C)=C/COP(=O)([O-])OP(=O)([O-])[O-]
- sn-3-O-(geranylgeranyl)glycerol 1-phosphate (MNXM731428; chebi:57677), C23H39O6P, charge -2, SMILES CC(C)=CCC/C(C)=C/CC/C(C)=C/CC/C(C)=C/COC[C@H](O)COP(=O)([O-])[O-]

The same reaction in each source database:
- BiGG DGGGPS: Diphosphate + Digeranylgeranylglyceryl phosphate = Geranylgeranyl diphosphate C20H33O7P2 + (S)-3-O-geranylgeranylglyceryl phosphate
